Regulon: CiaR regulon
Species: Streptococcus mutans UA159
Database: CollecTF
Regulator gene: Q8DU28

Repressed targets (1):
- SMU_1131c: site ATTAAGTCTCTTTTAAG at NC_004350.2:1072094-1072110, Consensus search, DNA-array expression analysis, DNAse footprinting, Site directed mutagenesis, PMID 20639331
